A KEGG ortholog group

## Pathways
Oxidative phosphorylation (map00190)
Metabolic pathways (map01100)
Lysosome (map04142)
Phagosome (map04145)
mTOR signaling pathway (map04150)
Synaptic vesicle cycle (map04721)
Collecting duct acid secretion (map04966)
Vibrio cholerae infection (map05110)
Epithelial cell signaling in Helicobacter pylori infection (map05120)
Human papillomavirus infection (map05165)
Rheumatoid arthritis (map05323)

## Modules
V-type ATPase, eukaryotes (M00160)

The ortholog described above: V-type H+-transporting ATPase subunit F
KEGG ortholog K02151
Symbol: ATPeV1F, ATP6S14

## Genes in model organisms
Homo sapiens (human): ATP6V1FP2, ATP6V1F
Mus musculus (house mouse): Atp6v1f
Drosophila melanogaster (fruit fly): Vha14-2, CG15719, Vha14-1
Caenorhabditis elegans (nematode): vha-9
Saccharomyces cerevisiae (budding yeast): VMA7
Arabidopsis thaliana (thale cress): AT4G02620
Rattus norvegicus (rat): Atp6v1f
Danio rerio (zebrafish): atp6v1f
Schizosaccharomyces pombe (fission yeast): vma7
Oryza sativa japonica (Japanese rice): 4331207, 4335014

## Cross-references
COG: COG1436
TC: 3.A.2.2

## References
Fujiwara T et al. Cloning, sequencing and expression of a novel cDNA encoding human vacuolar ATPase (14-kDa subunit). DNA Res 2:107-11 (1995) PMID:8581736
